TBL1XR1: innate immunity interactions
Curated in InnateDB. Organism: Homo sapiens.

- ARL2 interacts with TBL1XR1 (physical association). two hybrid, PMID 25416956
- RNF2 interacts with TBL1XR1 (physical association). anti bait coimmunoprecipitation, epithelial cell, prostate gland, PMID 24457600; affinity chromatography technology, PMID 24457600
- SMAD7 interacts with TBL1XR1 (physical association; SMAD7 dna). chromatin immunoprecipitation assay, epithelial cell, cervical cancer cell line, PMID 19032343
- TBL1XR1 interacts with ELAVL1 (physical association; TBL1XR1 rna). anti bait coimmunoprecipitation, epithelial cell, cervical cancer cell line, PMID 19322201
- TBL1XR1 interacts with SKI (physical association). tandem affinity purification, epithelial cell, cervical cancer cell line, PMID 19032343; anti tag coimmunoprecipitation, epithelial cell, cervical cancer cell line, PMID 19032343; affinity chromatography technology, PMID 19032343
- TBL1XR1 physically interacts with BIRC3 (physical interaction; BIRC3 dna). chromatin immunoprecipitation assays, epithelial cell, prostate cancer cell line, PMID 15494311
- TBL1XR1 physically interacts with EMD (physical interaction). anti tag coimmunoprecipitation, epithelial cell, cervical cancer cell line, PMID 17620012